MNXR183255: 4-carboxy-2-hydroxy-6-methoxy-6-oxohexa-2,4-dienoate acylhydrolase

Reaction: 4-Carboxy-2-hydroxy-6-methoxy-6-oxohexa-2,4-dienoate + H2O = (1E)-4-oxobut-1-ene-1,2,4-tricarboxylate + H(+) + methanol
Mass and charge balanced.

The same reaction in each source database:
- ModelSEED rxn39934 (4-carboxy-2-hydroxy-6-methoxy-6-oxohexa-2,4-dienoate acylhydrolase): H2O + 4-Carboxy-2-hydroxy-6-methoxy-6-oxohexa-2,4-dienoate = H+ + Methanol + 4-Oxalomesaconate
